Independence of the signaling pathways of ANF/ATP and of NCD
Integrative Signaling Networks of Membrane Guanylate Cyclases: Biochemistry and Physiology. Rameshwar K. Sharma, et al. Front Mol Neurosci. 2016;9:83. PMC5023690, Figure 7

Independence of the signaling pathways of ANF/ATP and of NCδ. The trajectory of the ANF pathway (maroon dashed arrow) originates at the ExtD and passes through the TM, ARM and signaling helix domain (SHD) in its course to CCD. In contrast, the trajectory of the NCδ pathway (blue dashed arrow) lies within the CCD. The ANF-RGC dimer is thought to bind a dimer of NCδ, but only a single subunit is shown. Both pathways are the physiological regulators of the mouse blood pressure.
